ZNF207 (Homo sapiens): relations recorded in PhosphoSitePlus

ZNF207 has its phosphorylation controlled by ATM [PMID 27362937, 35085551].